Reaction: Germacra-1(10),4,11(13)-trien-12-al + NADP+ + H2O <=> Germacrene A acid + NADPH + H+
KEGG reaction R09547

[Equation]
Germacra-1(10),4,11(13)-trien-12-al + NADP+ + H2O <=> Germacrene A acid + NADPH + H+

[Enzymes]
* Deleted entry (EC 1.1.1.314)

[Comment]
* second step of two-step reaction (see
* R09548, R09546+R09547
* )
